Organism: Homo sapiens
Source: miRTarBase
Content: experimentally tested microRNA to target interactions; genes are those of the organism named

Repressed targets with strong evidence (3):
- FXN (frataxin): Luciferase reporter assay; PMID 23382970
- WT1 (WT1 transcription factor): Luciferase reporter assay, qRT-PCR, Western blotting; PMID 31417281
- WNT5A (Wnt family member 5A): Luciferase reporter assay, Microarray, qRT-PCR, Western blotting (site auAUGCAGUGUACAAUUUGCUGg, cuuCACCCCUUUGUCUCCAa); PMID 33928018

Weak evidence from HITS-CLIP, PMID 19536157 (5):
BHLHA15, C10orf105, HEATR5A, TUBD1, RBM8A

Weak evidence from HITS-CLIP, PMID 23313552 (6):
- OLA1 (Obg like ATPase 1)
- ATP5MC1 (ATP synthase membrane subunit c locus 1)
- ARID5B (AT-rich interaction domain 5B)
- STEEP1 (STING1 ER exit protein 1)
- PNPO (pyridoxamine 5'-phosphate oxidase)
- ORAI2 (ORAI calcium release-activated calcium modulator 2)

Weak evidence from HITS-CLIP, PMID 23824327 (17):
EEIG2, TMEM170A, CCS, FZD9, UMPS, RIOK3, CHEK1, CNOT6, H2AC12, SIK3, ZNF550, DDX19A, GRK3, C1orf116, PAX5, BACH2, GATAD1

Weak evidence from HITS-CLIP, PMID 27418678 (9):
- CNDP1 (carnosine dipeptidase 1)
- MYO10 (myosin X)
- NEUROD1 (neuronal differentiation 1)
- PVR (PVR cell adhesion molecule)
- RND2 (Rho family GTPase 2)
- SLC24A4 (solute carrier family 24 member 4)
- TEX22 (testis expressed 22)
- TRABD2A (TraB domain containing 2A)
- YAE1 (YAE1 maturation factor of ABCE1)

Weak evidence from PAR-CLIP, PMID 20371350 (6):
DCAF7, DCUN1D3, HNRNPC, IGFBP5, IRF2BP2, LPP

Weak evidence from PAR-CLIP, PMID 21572407 (5):
RAB5B, MRPL34, PLPP3, UBXN2A, UBE2G1

Weak evidence from PAR-CLIP, PMID 22012620 (3):
YWHAB, TPD52L3, MDM2

Weak evidence from PAR-CLIP, PMID 22100165 (6):
- GOLGA8J (golgin A8 family member J)
- GOLGA8H (golgin A8 family member H)
- GOLGA8M (golgin A8 family member M)
- CENPN (centromere protein N)
- HAL (histidine ammonia-lyase)
- OAS2 (2'-5'-oligoadenylate synthetase 2)

Weak evidence from PAR-CLIP, PMID 23446348 (14):
- ZRSR2P1 (ZRSR2 pseudogene 1)
- ZNF250 (zinc finger protein 250)
- RBM22 (RNA binding motif protein 22)
- TIMELESS (timeless circadian regulator)
- ITPRIPL1 (ITPRIP like 1)
- PIM1 (Pim-1 proto-oncogene, serine/threonine kinase)
- HNRNPU (heterogeneous nuclear ribonucleoprotein U)
- C3orf62 (chromosome 3 open reading frame 62)
- TUBB2A (tubulin beta 2A class IIa)
- YWHAQ (tyrosine 3-monooxygenase/tryptophan 5-monooxygenase activation protein theta)
- MRPS16 (mitochondrial ribosomal protein S16)
- FARSB (phenylalanyl-tRNA synthetase subunit beta)
- DYRK1A (dual specificity tyrosine phosphorylation regulated kinase 1A)
- MYPN (myopalladin)

Weak evidence from PAR-CLIP, PMID 23592263 (18):
AHCYL2, ARL14EP, CHD7, CYP2C19, CYP4A11, CYP4A22, GDF5-AS1, HRK, LRPPRC, MTDH, PDE4DIP, PLXND1, PRRC2B, REST, SHISA6, STIM1, TNRC18P2, ZNFX1

Weak evidence from PAR-CLIP, PMID 26701625 (13):
- AFMID (arylformamidase)
- APLP2 (amyloid beta precursor like protein 2)
- CGN (cingulin)
- FAT3 (FAT atypical cadherin 3)
- GPR183 (G protein-coupled receptor 183)
- ITM2C (integral membrane protein 2C)
- MALL (mal, T cell differentiation protein like)
- ONECUT3 (one cut homeobox 3)
- RNF40 (ring finger protein 40)
- SLC9A7 (solute carrier family 9 member A7)
- TMEM41B (transmembrane protein 41B)
- TNFRSF10A (TNF receptor superfamily member 10a)
- TUBB (tubulin beta class I)

Weak evidence from PAR-CLIP, PMID 27292025 (3):
- FAM184B (family with sequence similarity 184 member B)
- P2RY10 (P2Y receptor family member 10)
- ELK4 (ETS transcription factor ELK4)

microRNA: hsa-miR-1270
